HGF/c-Met signaling and lncRNA/miRNA/c-Met interaction
MicroRNAs and Long Non-coding RNAs in c-Met-Regulated Cancers. Hong Zhan, et al. Front Cell Dev Biol. 2020;8:145. PMC7078111, F1

Schematic of HGF/c-Met signaling and lncRNA/miRNA/c-Met interaction. (A) Binding of HGF initiates stable c-Met homodimerization, which activates various downstream signaling pathways; (B) miRNAs are generated from the nucleus and can be decoyed by specific lncRNAs in cytoplasm, and antioncogenic miRNAs may suppress tumor progression by repressing the translation of c-Met mRNA; (C), illustration of antioncogenic lncRNAs (MEG3 and MIR22HG) in the regulation of c-Met; (D) the graphical representation of p53/miR-34 and lncRNA/miR-34/c-Met pathway; (E) oncogenic lncRNAs/miRNAs/c-Met in drug resistance; (F) oncogenic miRNAs in c-Met related carcinogenesis.

Automatic matches of the figure's words to Homo sapiens gene names (unchecked): HGF, GRB2, MTOR, MIR22HG, XIST
